DGC
Type: complex
Organism: Homo sapiens
Identifier: SIGNOR-C217
Members: DTNB, DMD, LAMA2, NOS1, CAV3, SGCG, SNTA1, SNTB2, SNTB1, DAG1, SGCB, SGCA, SGCD, SNTG1, SNTG2, DTNA

Targets:
DGC (complex) up-regulates the quantity of AQP4 by binding. PMID 22626543
DGC (complex) up-regulates the quantity of GABA-A (protein family) by binding. PMID 22626543
DGC (complex) up-regulates the quantity of GABA-A (a1-b1-g2) receptor (complex) by binding. PMID 22626542
DGC (complex) up-regulates the quantity of GABA-A (a2-b1-g2) receptor (complex) by binding. PMID 22626542
DGC (complex) up-regulates the quantity of GABA-A (a3-b1-g2) receptor (complex) by binding. PMID 22626542
DGC (complex) up-regulates the quantity of GABA-A (a4-b1-g2) receptor (complex) by binding. PMID 22626542
DGC (complex) up-regulates the quantity of GABA-A (a4-b2-d) receptor (complex) by binding. PMID 22626542
DGC (complex) up-regulates the quantity of GABA-A (a4-b3-d) receptor (complex) by binding. PMID 22626542
DGC (complex) up-regulates the quantity of GABA-A (a5-b1-g2) receptor (complex) by binding. PMID 22626542
DGC (complex) up-regulates the quantity of GABA-A (a6-b1-g2) receptor (complex) by binding. PMID 22626542
DGC (complex) up-regulates the quantity of GABA-A (a6-b2-d) receptor (complex) by binding. PMID 22626542
DGC (complex) up-regulates the quantity of GABA-A (a6-b3-d) receptor (complex) by binding. PMID 22626542
DGC (complex) up-regulates the activity of NRXN1 by binding. PMID 11470830
DGC (complex) up-regulates the activity of NRXN1 by binding. PMID 11470830
DGC (complex) up-regulates the activity of NRXN2 by binding. PMID 11470830
DGC (complex) up-regulates the activity of NRXN2 by binding. PMID 11470830
DGC (complex) up-regulates the activity of NRXN3 by binding. PMID 11470830
DGC (complex) up-regulates the activity of NRXN3 by binding. PMID 11470830